Transport systems of one family in the Transporter Classification Database (Porters (uniporters, symporters, antiporters)).

Bactoprenol-linked glucose translocase of 120 aas and 4 TMSs. Involved in O antigen modification by translocating bactoprenol-linked glucose across the cytoplasmic membrane (Guan et al. 1999).
Example: GtrA of Shigella phage SfV (Shigella flexneri bacteriophage V)
Protein: gtrA (O22008) - Bactoprenol-linked glucose translocase - Shigella phage SfV (Shigella flexneri bacteriophage V) (Bacteriophage SfV) - 4 TMS - Host membrane / Multi-pass membrane protein

Arabinogalactan biosynthesis protein of 121 aas and 4 TMSs. Required for arabinosylation of arabinogalactan, an essential component of the mycobacterial cell wall. May act as an anchor protein recruiting AftA, the first arabinosyl transferase involved in arabinogalactan biosynthesis, rather than a lipid flippase (Kolly et al. 2015).
Example: GtrA of Mycobacterium tuberculosis
Protein: Rv3789 (P9WMS9) - Arabinogalactan biosynthesis recruiting protein Rv3789 - Mycobacterium tuberculosis (strain ATCC 25618 / H37Rv) - 3 TMS - Cell inner membrane / Multi-pass membrane protein

Putative lipid-linked sugar transporter of 216 aas and 6 TMSs.
Example: UP of Candidatus Wolfebacteria bacterium
Protein: AKM78370.1 - putative membrane protein - Candidatus Wolfebacteria bacterium GW2011_GWB1_47_1 - 6 TMS

GtrA of 203 aas and 4 TMSs.
Example: GtrA of Corynebacterium kroppenstedtii
Protein: C4LHZ7 - Putative membrane protein - Corynebacterium kroppenstedtii (strain DSM 44385 / JCM 11950 / CIP 105744 / CCUG 35717) - 4 TMS

Putative flippase GtrA (transmembrane translocase of bactoprenol-linked glucose
Example: GtrA of Nonomuraea pusilla
Protein: SEM04082.1 - Putative flippase GtrA (transmembrane translocase of bactoprenol-linked glucose) - Nonomuraea pusilla - 4 TMS

GtrA family protein of 142 aas and 4 TMSs.
Example: GtrA of Azospirillum oryzae
Protein: WP_085088541.1 - GtrA family protein - Azospirillum oryzae - 4 TMS

Lipid-sugar flippase, GtrA, of 128 aas and 4 TMSs.
Example: GtrA of Staphylococcus aureus
Protein: T1YCA9 - Monosaccharide translocase (Flippase type) - Staphylococcus aureus subsp. aureus CN1 - 4 TMS

Putative flippase GtrA (transmembrane translocase of bactoprenol-linked glucose) of 149 aas and 3 or 4 TMSs.
Example: Putative flippase of Sporobacter termitidis
Protein: SHH76803.1 - Putative flippase GtrA (transmembrane translocase of bactoprenol-linked glucose) - Sporobacter termitidis DSM 10068 - 3 TMS

Uncharacterized protein of 136 aas and 4 TMSs.
Example: UP of Leuconostoc pseudomesenteroides
Protein: OQJ72346.1 - hypothetical protein BMS77_04495 - Leuconostoc pseudomesenteroides - 4 TMS

GtrA family proteinof 129 aas and 4 TM
Example: UP of Paracoccus aminovorans
Protein: WP_074970406.1 - GtrA family protein - Paracoccus aminovorans - 4 TMS

GtrA family proteinof 138 aas and 4 TMSs.
Example: GtrA of Lacticigenium naphtae
Protein: WP_027108241.1 - GtrA family protein - Lacticigenium naphtae - 4 TMS

GtrA-like protein of 157 aas and 4 TMSs
Example: GtrA-like protein of Lokiarchaeum sp. GC14_75
Protein: KKK44903 - KKK44903.1 GtrA-like protein - Lokiarchaeum sp. GC14_75 - 4 TMS

GtrA-like protein of 143 aas and 4 putative TMSs. This protein maybe incomplete, lacking part of its N-terminus.
Example: Uncharacterized protein of Candidatus Heimdallarchaeota
Protein: OLS23552.1 - hypothetical protein HeimC3_24580 - Candidatus Heimdallarchaeota archaeon LC_3 - 3 TMS

GtrA family protein of 137 aas and 4 TMSs
Example: GtrA of Acidovorax defluvii
Protein: WP_111865303.1 - GtrA family protein - Acidovorax defluvii - 4 TMS

GtrA family protein of 190 aas and 4 TMSs
Example: GtrA of Vagococcus fluvialis
Protein: WP_086951747.1 - GtrA family protein - Vagococcus fluvialis - 4 TMS

Protein: A3K8R2 - Uncharacterized protein - Sagittula stellata E-37 - 6 TMS

Together, these records describe The Lipid-linked Sugar Translocase (LST) Family (TC 2.A.129).